Basophils
Organism: Homo sapiens
Source: UniProt tissue, tissue

Members (12):
- ACKR3, CCR4, CD200R1, CD244, CLC, FCGR2B, IL17F, IL5RA, LILRA2, LTC4S, MS4A2, PTGDR2